Ligand: Linolenelaidic acid
Organism: Homo sapiens

Receptors in cell-cell communication lists:
- ABCA1 (Phospholipid-transporting ATPase ABCA1): listed by MetaLinksDB; metabolite activation; score 908
- ABCB4 (Phosphatidylcholine translocator ABCB4): listed by MetaLinksDB; metabolite activation; score 910
- FFAR1 (Free fatty acid receptor 1): listed by MetaLinksDB; metabolite binding; score 346
- FFAR4 (Free fatty acid receptor 4): listed by MetaLinksDB; metabolite binding; score 985
- PPARG (Peroxisome proliferator-activated receptor gamma): listed by MetaLinksDB; metabolite activation; score 933
- RXRA (Retinoic acid receptor RXR-alpha): listed by MetaLinksDB; metabolite binding; score 900
- SLC27A1 (Long-chain fatty acid transport protein 1): listed by MetaLinksDB; metabolite activation; score 908
- TNFRSF21 (Tumor necrosis factor receptor superfamily member 21): listed by MetaLinksDB; metabolite activation; score 900